Organism: Chaetomium chiversii CS-36-62
Core enzymes: NR-PKS, HR-PKS

Genes, in cluster order
- radH (ACM42402.1; 520 aa, -): FAD-dependent halogenase RadH
- ccRads2 (ACM42403.1; 2138 aa, +): polyketide synthase CcRADS2
- radR (ACM42404.1; 453 aa, -): transcriptional factor RadR
- radE (ACM42405.1; 538 aa, +): major facilitator superfamily transporter RadE
- ccRads1 (ACM42406.1; 2431 aa, -): polyketide synthase CcRads1
- radP (ACM42407.1; 501 aa, +): cytochrome P450 monooxygenase RadP

References: PMID 19101477, doi:10.1016/j.chembiol.2008.10.006

The cluster makes radicicol (FunBGCs FBGC00317).